THOC7: pathway-derived functional interactions
Reactome functional interaction network. Organism: Homo sapiens.

- THOC7 acts on [catalysis, same complex, shared input] NXF1, NXF2, NXT1.
- THOC7 is acted on by [activation, shared input] AAAS, NDC1, NUP107, NUP133, NUP153, NUP155, NUP160, NUP188, NUP205, NUP210, NUP214, NUP35, NUP37, NUP42, NUP43, NUP50, NUP54, NUP58, NUP62, NUP85, NUP88, NUP93, NUP98, POM121, POM121C, RAE1, RANBP2, SEC13, SEH1L, TPR.
- THOC7 is acted on by [catalysis, same complex, shared input] CLP1, CPSF6, CPSF7, NUDT21, PCF11.
- THOC7 is functionally linked, without direction, to [same complex, shared input] ALYREF, CASC3, CDC40, CHTOP, CPSF1, CPSF2, CPSF3, CPSF4, CSTF1, CSTF2, CSTF2T, CSTF3, DDX39A, DDX39B, DHX38, EIF4A3, FIP1L1, MAGOH, MAGOHB, NCBP1, NCBP2, PABPN1, PAPOLA, POLDIP3, RBM8A, RNPS1, SARNP, SLU7, SRRM1, SRSF1, SRSF11, SRSF2, SRSF3, SRSF4, SRSF5, SRSF6, SRSF7, SRSF9, SYMPK, U2AF1, U2AF1L4, U2AF2, UPF3B, WDR33, ZC3H11A.
- THOC7 is functionally linked, without direction, to [same complex] THOC1, THOC2, THOC3, THOC5, THOC6.